Text mining of the figure suggests these Homo sapiens genes: SIRT6, SMAD2, SMAD4, HMGB1, SMAD7, NOX4, RHO, TGFBR2, HDAC4, SLIT2, SEMA7A, FSTL1, ATF4, FENDRR
Text mining of the figure suggests these Mus musculus genes: Sirt6, Smad2, Smad4, Hmgb1, Smad7, Smad3, Nox4, Rho, Tgfbr2, Hdac4, Slit2, Sema7a, Fstl1, Atf4, Fendrr

Caption: TGF-β1/Smad signaling pathway. TGF-β1 influences the three key steps of idiopathic pulmonary fibrosis: EMT/EndMT, myofibroblast differentiation, and fibrogenesis by participating in Smad-related signaling pathways. TGF-β1 activates HMGB1, RELM-β, Slit2, and Fstl1 by combining with Smad2 and Smad3. However, this combination has both a positive promotion role, as well as an inhibitory role. In addition, Smad7 plays a negative regulatory role in these mechanisms. These are not three independent pathways, there are places where they cross each other.
Paper: TGF-β1: Gentlemanly orchestrator in idiopathic pulmonary fibrosis (Review). Zhimin Ye, et al. Int J Mol Med. 2021 Jul;48(1):132. PMC8136122, F2
Pathway figure: TGFB1: Gentlemanly orchestrator in idiopathic pulmonary fibrosis (Review)
